1,2-dihydroxynaphthalene dioxygenase
Rhea reaction RHEA:27310

Enzyme classification: EC 1.13.11.56, 1,2-dihydroxynaphthalene dioxygenase
Equation: naphthalene-1,2-diol + O2 = 2-hydroxychromene-2-carboxylate + H(+)
Left side:
- naphthalene-1,2-diol: CHEBI:17435; formula C10H8O2, charge 0; SMILES Oc1ccc2ccccc2c1O
- O2 [dioxygen]: CHEBI:15379; formula O2, charge 0; SMILES O=O
Right side:
- 2-hydroxychromene-2-carboxylate: CHEBI:59350; formula C10H7O4, charge -1; SMILES O=C([O-])C1(O)C=Cc2ccccc2O1
- H(+) [hydron]: CHEBI:15378; formula H, charge 1; SMILES [H+]
Reaction SMILES (left to right): OC1=C(O)C2=CC=CC=C2C=C1.O=O>>O=C([O-])C1(O)C=CC2=CC=CC=C2O1.[H+]
Status: approved, chemically balanced.
Gene Ontology function: GO:0018554 1,2-dihydroxynaphthalene dioxygenase activity
Cross-references: MetaCyc RXN-8612; KEGG R04117

Enzymes curated in Swiss-Prot (5 proteins, 4 organisms):
- Pseudomonas putida (Arthrobacter siderocapsulatus): nahC, 1,2-dihydroxynaphthalene dioxygenase (P0A109); nahC, 1,2-dihydroxynaphthalene dioxygenase (P11861; experimental; PMID:7204331)
- Sphingobium xenophagum: nsaC, 1,2-dihydroxynaphthalene dioxygenase (P74836; experimental; PMID:2050635)
- Pseudomonas aeruginosa: nahC, 1,2-dihydroxynaphthalene dioxygenase (P0A107)
- Pseudomonas sp. (strain C18): doxG, 1,2-dihydroxynaphthalene dioxygenase (P0A108)

Literature: PMID:7204331, PMID:2050635
